iG2583_1286: Cysteine Metabolism
Organism: Escherichia coli O55:H7 str. CB9615
14 reactions and 25 genes.

- Cys Gly + H2O → L-Cysteine + Glycine in the cytosol. Alanyl aminopeptidase (cys-gly) (EC 3.4.11.2, 3.4.13.18, 3.4.11.23, 3.4.11.1, 3.4.13.-), encoded by pepD [G2583_0273] or pepN [G2583_1167] or pepA [G2583_5090] or pepB [G2583_3053]. Rhea 28786, 28785; KEGG R00899; MetaNetX MNXR95828.
- L-Cysteine + H2O → Hydrogen sulfide + Ammonium + Pyruvate in the cytosol. Cysteine Desulfhydrase (EC 4.4.1.28, 4.4.1.8, 4.4.1.1), encoded by tnaA [G2583_4499] or metC [G2583_3732]. Rhea 24932, 24931; KEGG R00782; MetaNetX MNXR96994.
- O-Acetyl-L-serine + Hydrogen sulfide → Acetate + L-Cysteine + H+ in the cytosol. Cysteine synthase (EC 2.5.1.47, 2.5.1.65), encoded by cysK [G2583_2946] or cysM [G2583_2952]. Rhea 14829, 14831; KEGG R00897; MetaNetX MNXR97007.
- D-Cysteine + H2O → Hydrogen sulfide + Ammonium + Pyruvate in the cytosol. D-cysteine desulfhydrase (EC 4.4.1.15), encoded by dcyD [G2583_2370]. Rhea 11269, 11270; KEGG R01874; MetaNetX MNXR96992.
- 3-Sulfino-L-alanine + 2 H+ → L-Alanine + Sulfur dioxide in the cytosol. L-cysteine sulfinic acid desulfurase (EC 4.1.1.12, 4.4.1.1), encoded by csdA [G2583_3464]. KEGG R00863; MetaNetX MNXR97008.
- Hydrogen cyanide + Mercaptopyruvate → H+ + Pyruvate + Thiocyanate in the cytosol. 3-mercaptopyruvate sulfurtransferase (EC 2.8.1.2), encoded by sseA [G2583_3050]. Rhea 21741, 21740; KEGG R03106; MetaNetX MNXR138585.
- ATP + GTP + H2O + Sulfate → Adenosine 5'-phosphosulfate + GDP + Phosphate + Diphosphate in the cytosol. Sulfate adenyltransferase (EC 2.7.7.4), encoded by cysN [G2583_3399] and cysD [G2583_3400]. MetaNetX MNXR104241.
- Adenosine 5'-phosphosulfate + ATP → ADP + H+ + 3'-Phosphoadenylyl sulfate in the cytosol. Adenylyl-sulfate kinase (EC 2.7.1.25), encoded by cysC [G2583_3398]. Rhea 24155, 24152; KEGG R00509; MetaNetX MNXR95159.
- 3'-Phosphoadenylyl sulfate + Reduced thioredoxin → 2 H+ + Adenosine 3',5'-bisphosphate + Sulfite + Oxidized thioredoxin in the cytosol. Phosphoadenylyl-sulfate reductase (thioredoxin) (EC 1.8.4.8), encoded by (cysH [G2583_3412] and trxC [G2583_3165]) or (cysH [G2583_3412] and trxA [G2583_4574]). KEGG R02021; MetaNetX MNXR102376.
- H2O + Adenosine 3',5'-bisphosphate → AMP + Phosphate in the cytosol. 3',5'-bisphosphate nucleotidase (EC 3.1.3.7, 3.1.3.97), encoded by cysQ [G2583_5044]. Rhea 10041, 10040; KEGG R00188; MetaNetX MNXR96321.
- 5 H+ + 3 NADPH + Sulfite → 3 H2O + Hydrogen sulfide + 3 NADP+ in the cytosol. Sulfite reductase (NADPH2) (EC 1.8.1.2), encoded by cysI [G2583_3413] and cysJ [G2583_3414]. Rhea 13802, 13803; KEGG R00858; MetaNetX MNXR104650.
- Glutaredoxin (reduced) + 3'-Phosphoadenylyl sulfate → Glutaredoxin (oxidized) + 2 H+ + Adenosine 3',5'-bisphosphate + Sulfite in the cytosol. Phosphoadenylyl-sulfate reductase (glutaredoxin) (EC 1.8.4.8), encoded by (cysH [G2583_3412] and grxA [G2583_1080]) or (cysH [G2583_3412] and grxB [G2583_1323]) or (cysH [G2583_3412] and grxD [G2583_2049]) or (cysH [G2583_3412] and grxC [G2583_4349]). MetaNetX MNXR102377.
- Acetyl-CoA + L-Serine ⇌ O-Acetyl-L-serine + CoA in the cytosol. Serine O-acetyltransferase (EC 2.3.1.30), encoded by cysE [G2583_4346]. Rhea 24560, 24563; KEGG R00586; MetaNetX MNXR104275.
- 2 Reduced glutathione + S-Sulfo-L-cysteine → L-Cysteine + Oxidized glutathione + H+ + Sulfite in the cytosol. S-sulfo-L-cysteine sulfite lyase, no gene assigned. MetaNetX MNXR104299.